MNXR99482: Formate Dehydrogenase (menaquinone-8) (periplasm) 2 protons

Reaction: 2 PMF [side 1] + Menaquinol 8 [side 2] + CO2 [side 1] = 2 PMF [side 2] + MK-8 [side 2] + H(+) [side 1] + formate [side 1]
Mass and charge balanced. Transport between compartments.
Compounds:
- PMF (MNXM01; mnx:PMF), H, charge 1, SMILES [H+]
- Menaquinol 8 (MNXM1368769; biggM:mql8), C51H74O2, charge 0, SMILES CC(C)=CCCC(C)=CCCC(C)=CCCC(C)=CCCC(C)=CCCC(C)=CCCC(C)=CCCC(C)=CCC1=C(O)C2=C(C=CC=C2)C(O)=C1C
- CO2 (MNXM13; chebi:16526), CO2, charge 0, SMILES O=C=O
- MK-8 (MNXM1370053; chebi:205208), C51H72O2, charge 0, SMILES CC(C)=CCCC(C)=CCCC(C)=CCCC(C)=CCCC(C)=CCCC(C)=CCCC(C)=CCCC(C)=CCC1=C(C)C(=O)C2=C(C=CC=C2)C1=O
- H(+) (MNXM1; mnx:PROTON), H, charge 1, SMILES [H+]
- formate (MNXM39; chebi:15740), CHO2, charge -1, SMILES [H]C(=O)[O-]
EC numbers: 1.2.2.1 (formate dehydrogenase (cytochrome))

The same reaction in each source database:
- BiGG FDH5r2pp (Formate Dehydrogenase (menaquinone-8) (periplasm) 2 protons): Menaquinol 8 [cytosol] + CO2 CO2 [periplasm] + 2 H+ [periplasm] = 3 H+ [cytosol] + Menaquinone 8 [cytosol] + Formate [periplasm]
